Reaction: 2 (3R,5S)-1-pyrroline-3-hydroxy-5-carboxylate (MNXM1372469) + 2 H(+) (MNXM1) + 2 H2O (WATER) = O2 (MNXM735438) + 2 trans-4-hydroxy-L-proline (MNXM736064)
Mass and charge balanced.

The same reaction in each source database:
- MetaCyc: 2 trans-4-hydroxy-L-proline + dioxygen => 2 H+ + 2 (3R,5S)-3-hydroxy-1-pyrroline-5-carboxylate + 2 H2O
- ModelSEED: O2 + 2 trans-4-Hydroxy-L-proline = 2 H2O + 2 H+ + 2 3-Hydroxy-L-1-pyrroline-5-carboxylate

Names: hydroxyproline oxidase; HYDROXYPRODEHYDROG-RXN.c
EC numbers: 1.5.99; 1.5.99.-
Source identifiers: MetaCyc HYDROXYPRODEHYDROG-RXN, ModelSEED rxn19918
MetaNetX MNXR115973
